VPS26A: pathway-derived functional interactions
Reactome functional interaction network. Organism: Homo sapiens.

VPS26A is functionally linked, without direction, to [same complex, shared input] SNX3, WLS.
VPS26A is functionally linked, without direction, to [same complex] VPS29, VPS35.